Pathway figure: Importance of white adipose tissue (WAT)–skeletal muscle crosstalk in cancer associated cachexia (CAC) and/or lipotoxicity
Paper: The role of triglyceride lipases in cancer associated cachexia. Suman K. Das, et al. Trends Mol Med. 2013 May;19(5):292-301. PMC3655383, F2
Possible Homo sapiens genes, matched automatically to the figure's text: TNF, G0S2, CD36, MAG, EIF2A, IRS1, IL6, IL6R
Possible Mus musculus genes, matched automatically to the figure's text: Tnf, fa, G0s2, Cd36, Tag, Mag, Eif2a, Il6

Caption: Importance of white adipose tissue (WAT)–skeletal muscle crosstalk in cancer associated cachexia (CAC) and/or lipotoxicity. Factors released by tumors induce lipolysis in WAT () and alter adipokine secretion by WAT. As outlined in , tumor necrosis factor-α (TNF-α), through the TNF receptor and G0S2 (G0/G1 switch gene 2), regulates the activity of the lipases adipose triglyceride lipase (ATGL), hormone sensitive lipase (HSL), and monoglyceride lipase (MAGL). Leptin and adiponectin released by WAT act through the leptin receptor (LR) or the adiponectin receptor (ADIPOR) present on myocytes and activates AMP-activated protein kinase (AMPK), which, in turn, activates ATGL. Catecholamines signal through the β-adrenoceptor and phosphorylate HSL. Fatty acids (FAs) released by adipocytes as a result of increased lipolysis are transported into myocytes by FA transporters such as FATP1 and CD36. FAs are β-oxidized in mitochondria, generating reactive oxygen species (ROS), and, in turn, cause cell death by apoptosis often seen in lipotoxicity and cachexia. Both FAs and ceramides induce stress in the endoplasmic reticulum (ER stress). ER stress activates PERK, which phosphorylates the ribosome binding protein elF2a and thus downregulates protein synthesis, as is often seen in lipotoxicity and cachexia. FAs are also converted into diacylglycerol (DAG), which along with ceramides activate protein kinase C (PKC). PKC activates the nuclear factor (NF)-κB pathway. This downregulates MyoD and increases the ubiquitin ligases, MURF1 and MAFBx, thus leading to protein degradation through activation of the proteasome complex. PKC also phosphorylates JNK (c-Jun N-terminal kinase). Activated JNK along with PKC phosphorylates IRS-1 at serine residue 1101, which leads to insulin resistance because of decreased PI3K/Akt activity. Decreased Akt and increased TNF-α signaling increases expression of MAFBx and MURF1 through FOXO, which also leads to increased protein degradation. Factors in red are upregulated in cachexia, those in green are downregulated in cachexia, and factors shown in black have no change or have not yet been determined in cachexia. Solid lines indicate pathways confirmed in CAC and dotted lines expected but unconfirmed ones.
